A KEGG ortholog group

## Functional classification
  KEGG Orthology (KO) > Not Included in Pathway or Brite > Unclassified: genetic information processing > Viral proteins

This ortholog is Allexivirus coat protein.
KEGG ortholog K27002
